Metabolic pathway involving the measured (blue) metabolites from the homocysteine–methionine cycle
High-throughput and simultaneous quantitative analysis of homocysteine–methionine cycle metabolites and co-factors in blood plasma and cerebrospinal fluid by isotope dilution LC–MS/MS. Seu Ping Guiraud, et al. Anal Bioanal Chem. 2017;409(1):295-305. PMC5203846, F1

Candidate Homo sapiens genes, from OCR of the figure and alias matching: CACNA1E
